Type: metabolite

Targets:
1. GPR87 [GPR87] (agonist; pEC50 7.4; human; PMID 17905198, 18466763)
2. P2RY10 [P2RY10] (agonist, selective; pEC50 6.9; human; PMID 18466763)
3. LPA1 receptor [Lpar1] (agonist, full agonist; pEC50 7.9-8.3; mouse; PMID 18781939, 8922387, 20505096)
4. LPA2 receptor [LPAR2] (agonist; pEC50 6.7-8.2; human; PMID 10727522, 15177455)
5. LPA2 receptor [Lpar2] (agonist, full agonist; pEC50 8.0-8.2; mouse; PMID 18781939, 9525886)
6. LPA3 receptor [Lpar3] (agonist; pEC50 6.6; mouse; PMID 18781939)
7. LPA3 receptor [LPAR3] (agonist; pKd 6.7; human; PMID 10488122)
8. LPA4 receptor [LPAR4] (agonist; pKd 7.3; human; PMID 12724320)
9. LPA4 receptor [Lpar4] (agonist; pKd 7.3; mouse; PMID 12724320)
10. LPA5 receptor [LPAR5] (agonist; pEC50 4.3-7.9; human; PMID 18499677, 20056548, 23396314)
11. LPA5 receptor [LPAR5] (agonist, full agonist; pKd 8.2; human; PMID 16651401)
12. LPA6 receptor [LPAR6] (agonist, selective; pEC50 6.0; human; PMID 19386608, 18297070)
13. LPA6 receptor [Lpar6] (agonist, partial agonist; pEC50 6.0; mouse; PMID 19386608)

Ligand: LPA